Pathway: 1,6-anhydro-N-acetylmuramate degradation
Organism: Nostoc sp. (strain PCC 7120 / SAG 25.82 / UTEX 2576)

Class: Amino-sugar metabolism

Member: Anhydro-N-acetylmuramic acid kinase, gene anmK (all4520), UniProt Q8YNP4, EC 2.7.1.170
  1,6-anhydro-N-acetyl-beta-muramate + ATP + H2O = N-acetyl-D-muramate 6-phosphate + ADP + H(+) [RHEA:24952]
  Evidence for the pathway: by sequence model
